MNXR163677: (+)-pinoresinol,[reduced NADPH-hemoprotein reductase]:oxygen oxidoreductase (cyclizing)

Reaction: (+)-pinoresinol + [Reduced NADPH---hemoprotein reductase] + O2 = [Oxidized NADPH---hemoprotein reductase] + (+)-piperitol + 2 H2O
Not balanced or not checked.
Compounds:
- (+)-pinoresinol (MNXM5999; chebi:40), C20H22O6, charge 0, SMILES COC1=C(O)C=CC([C@H]2OC[C@H]3[C@@H]2CO[C@@H]3C2=CC(OC)=C(O)C=C2)=C1
- [Reduced NADPH---hemoprotein reductase] (MNXM728239; keggC:C03024)
- O2 (MNXM735438; chebi:15379), O2, charge 0, SMILES O=O
- [Oxidized NADPH---hemoprotein reductase] (MNXM729103; keggC:C03161)
- (+)-piperitol (MNXM7909; chebi:141003), C20H20O6, charge 0, SMILES COC1=C(O)C=CC([C@H]2OC[C@H]3[C@@H]2CO[C@@H]3C2=CC3=C(C=C2)OCO3)=C1
- H2O (WATER; mnx:WATER), H2O, charge 0, SMILES [H]O[H]
EC numbers: 1.14.19.74 ((+)-piperitol/(+)-sesamin synthase)

The same reaction in each source database:
- KEGG R12153 ((+)-pinoresinol,[reduced NADPH-hemoprotein reductase]:oxygen oxidoreductase (cyclizing)): (+)-Pinoresinol + [Reduced NADPH---hemoprotein reductase] + Oxygen <=> (+)-Piperitol + [Oxidized NADPH---hemoprotein reductase] + 2 H2O
